Regulon: Bll2166 regulon
Organism: Bradyrhizobium japonicum USDA 110
Source: RegPrecise 3
Regulator type: Transcription factor
Size: 6 genes in 2 operons
Method: comparative genomics reconstruction; positions are relative to the first gene's start codon
Regulator family: LysR
Regulator locus tag: bll2166
Regulog: Bll2166 - Rhizobiales

Regulated operons:
- blr2167-tktA-tktB-blr2170-blr2171. Sites: GGTGAAGCTCATTCGCC at -199 (score 4.8); AGTGAACCAGATTCATC at -102 (score 5.6). Genes: blr2167: putative short chain dehydrogenase/reductase; tktA (blr2168): Transketolase, N-terminal section (EC 2.2.1.1); tktB (blr2169): Transketolase, C-terminal section (EC 2.2.1.1); blr2170: putative TRAP-type C4-dicarboxylate transport system, periplasmic component; blr2171: TRAP-type C4-dicarboxylate transport system, large permease component.
- bll2166. Site: GATGAATCTGGTTCACT at -23 (score 5.6). Genes: bll2166: Transcriptional regulator, LysR family.
